LEMD2: pathway-derived functional interactions
Reactome functional interaction network. Organism: Homo sapiens.

LEMD2 is functionally linked, without direction, to [same complex, shared input] CC2D1B, CHMP2A, CHMP2B, CHMP3, CHMP4A, CHMP4B, CHMP4C, CHMP6, CHMP7, IST1, SPAST, VPS4A.